RPS22A (SGD:S000003726)
GO-CAM causal activity model. Organism: Saccharomyces cerevisiae S288C.

Annotated activities:
- RPS22A acts in cytoplasmic translation [curator inference: PMID 6814480]
- RPS22A has structural constituent of ribosome [direct assay: PMID 6814480]
Other statements:
- RPS22A (part of cytosolic small ribosomal subunit) [direct assay: PMID 6814480]